EC 2.3.2.29: aspartate/glutamate leucyltransferase (BRENDA)
Synonyms: bacterial protein transferase, BPT, LD,E-transferase, Leu-conjugating aa-transferase, leucylD,E-transferase
MetaCyc pathways: N-end rule pathway II (prokaryotic)

Protein in Vibrio vulnificus: studied in [Graciet 2006]
Natural substrates and products in Vibrio vulnificus: L-leucyl-tRNALeu + N-terminal L-aspartyl-[protein] -> tRNALeu + N-terminal L-leucyl-L-aspartyl-[protein] [Graciet 2006]; L-leucyl-tRNALeu + N-terminal L-glutamyl-[protein] -> tRNALeu + N-terminal L-leucyl-L-glutamyl-[protein] [Graciet 2006]
Variants in Vibrio vulnificus: C18S (inactive) [Graciet 2006]; Y170F (the mutant loses 90% of wild type enzyme activity) [Graciet 2006]; Y205F (the mutant loses 90% of wild type enzyme activity) [Graciet 2006]; Y58F (the mutant loses 70-80% of wild type enzyme activity) [Graciet 2006]
Cloning in Vibrio vulnificus: expressed in Escherichia coli KPS22 cells [Graciet 2006]
Names used in Vibrio vulnificus: bacterial protein transferase [Graciet 2006]; BPT [Graciet 2006]; LD,E-transferase [Graciet 2006]; Leu-conjugating aa-transferase [Graciet 2006]

References:
[Graciet 2006] Graciet, E.; Hu, R.; Piatkov, K.; Rhee, J.; Schwarz, E.; Varshavsky, A. Aminoacyl-transferases and the N-end rule pathway of prokaryotic/eukaryotic specificity in a human pathogen (2006), Proc. Natl. Acad. Sci. USA, 103, 3078-3083.